A lipid-related gene of Saccharomyces cerevisiae S288c (LIPID MAPS Proteome Database).

EC Number: 2.7.1.151
Catalytic Activity: 2 ATP + 1D-myo-inositol 1,4,5-trisphosphate = 2 ADP + 1D-myo-inositol 1,3,4,5,6-pentakisphosphate.
Cofactor: Name=Ca(2+); Xref=ChEBI:CHEBI:29108;
Function: Has kinase activity and phosphorylates inositol 1,4,5- trisphosphate (Ins(1,4,5)P3) and inositol 1,3,4,5- tetrakisphosphate (Ins(1,3,4,5)P4). Has low kinase activity towards InsP6. With ARG80, ARG81 and MCM1, coordinates the expression of arginine anabolic and catabolic genes in response to arginine. Recruites ARG80 and MCM21 to stabilize them. {ECO:0000269 PubMed:10574768, ECO:0000269 PubMed:10632874}.
Similarity: Belongs to the inositol phosphokinase (IPK) family. {ECO:0000305}.
Subcellular Location: Nucleus {ECO:0000269 PubMed:10632874}.
Subunit: Interacts with ARG80 and MCM1. {ECO:0000269 PubMed:10632874, ECO:0000269 PubMed:17050532}.
KEGG pathways: Inositol phosphate metabolism
BioCyc pathways: 1D-myo-inositol hexakisphosphate biosynthesis I (from Ins(1,4,5)P3); inositol phosphate biosynthesis; inositol pyrophosphates biosynthesis
GO function: ATP binding (IEA); inositol tetrakisphosphate 3-kinase activity (IDA); inositol tetrakisphosphate 6-kinase activity (IDA); inositol-1,3,4,5,6-pentakisphosphate kinase activity (IDA); inositol-1,4,5-trisphosphate 3-kinase activity (IMP); inositol-1,4,5-trisphosphate 6-kinase activity (IDA); metal ion binding (IEA); phosphatidylinositol 3-kinase activity (IDA); protein binding, bridging (IMP)
GO process: arginine metabolic process (IEA); inositol phosphate biosynthetic process (IDA); negative regulation of transcription from RNA polymerase II promoter (IMP); phosphatidylinositol phosphorylation (IDA); positive regulation of transcription from RNA polymerase II promoter (IMP); protein stabilization (IMP); regulation of arginine metabolic process (IMP); transcription, DNA-templated (IEA)
GO component: nucleus (IDA)
Domains: Inositol polyphosphate kinase

This is ARG82, inositol polyphosphate multikinase (Saccharomyces cerevisiae S288c).